Organism: Mus musculus

Receptors in cell-cell communication lists:
Unc5a (Netrin receptor UNC5A): listed by Baccin 2020, Cain 2020, CellChatDB v2, CellTalkDB, ConnectomeDB2025, LIANA mouse consensus, NicheNet v1, OmniPath ligrecextra, Skelly 2018; Netrin signalling; cell-cell contact; inferred from the human pair; predicted; secreted ligand; curators' verdict: not expressed; PMID 22685302, 28245592, 9126742
Unc5c (Netrin receptor UNC5C): listed by Baccin 2020, Cain 2020, CellChatDB v2, CellTalkDB, ConnectomeDB2025, LIANA mouse consensus, NicheNet v1, OmniPath ligrecextra, Skelly 2018; Netrin signalling; cell-cell contact; inferred from the human pair; stimulation; secreted ligand; curators' verdict: correct; PMID 22685302, 25149138, 12810718, 10399920
Dcc (Netrin receptor DCC): listed by Baccin 2020, CellChatDB v2, CellTalkDB, ConnectomeDB2025, LIANA mouse consensus, NicheNet v1, OmniPath ligrecextra, Skelly 2018; Netrin signalling; cell-cell contact; inferred from the human pair; stimulation; secreted ligand; curators' verdict: not expressed; PMID 22685302, 24876346, 11387206, 12810718, 22782894, 29503192, 8861902, 20434207, 25881791, 9950216, 10399920, 25123307, 19721007, 11239160, 26190107
Neo1 (Neogenin): listed by Baccin 2020, Cain 2020, CellTalkDB, ConnectomeDB2025, LIANA mouse consensus, NicheNet v1, OmniPath ligrecextra, Skelly 2018; predicted; stimulation; secreted ligand; curators' verdict: correct; PMID 24876346, 25013897, 12636918, 8861902, 28245592
Unc5b (Netrin receptor UNC5B): listed by Baccin 2020, Cain 2020, CellChatDB v2, CellTalkDB, ConnectomeDB2025, LIANA mouse consensus, OmniPath ligrecextra, Skelly 2018; Netrin signalling; cell-cell contact; inferred from the human pair; stimulation; secreted ligand; curators' verdict: correct; PMID 22685302, 19386270, 9126742, 23599441, 26840727
Adora2b (Adenosine receptor A2b): listed by Baccin 2020, Cain 2020, CellTalkDB, ConnectomeDB2025, LIANA mouse consensus, OmniPath ligrecextra, Skelly 2018; inferred from the human pair; secreted ligand; curators' verdict: correct; PMID 23636509, 29662125, 11048721
Unc5d (Netrin receptor UNC5D): listed by Baccin 2020, Cain 2020, CellTalkDB, ConnectomeDB2025, LIANA mouse consensus, OmniPath ligrecextra, Skelly 2018; secreted ligand; curators' verdict: not expressed; PMID 25149138, 21673655
Dscam (Cell adhesion molecule DSCAM): listed by CellChatDB v2, ConnectomeDB2025, LIANA mouse consensus; Netrin signalling; cell-cell contact; PMID 18585357, 22685302, 19196994
Mcam (Cell surface glycoprotein MUC18): listed by CellTalkDB, ConnectomeDB2025, LIANA mouse consensus; inferred from the human pair; PMID 25656845
Abcc6 (ATP-binding cassette sub-family C member 6): listed by Cain 2020
Acvr1b (Activin receptor type-1B): listed by NicheNet v1; predicted
Acvr1c (Activin receptor type-1C): listed by NicheNet v1; predicted
App (Amyloid-beta precursor protein): listed by ConnectomeDB2025; PMID 19148186, 22782894
Itga6 (Integrin alpha-6): listed by NicheNet v1; predicted
Itgb4 (Integrin beta-4): listed by NicheNet v1; predicted
Notch1 (Neurogenic locus notch homolog protein 1): listed by NicheNet v1; predicted
Notch2 (Neurogenic locus notch homolog protein 2): listed by NicheNet v1; predicted
Notch3 (Neurogenic locus notch homolog protein 3): listed by NicheNet v1; predicted
Ptch1 (Protein patched homolog 1): listed by NicheNet v1; predicted
Ptch2 (Protein patched homolog 2): listed by NicheNet v1; predicted
Robo2 (Roundabout homolog 2): listed by NicheNet v1; predicted
Robo3 (Roundabout homolog 3): listed by CellTalkDB; PMID 25433640
Tgfbr1 (TGF-beta receptor type-1): listed by NicheNet v1; predicted

Ligand: Ntn1
Protein name: Netrin-1